CHRM4: pathway-derived functional interactions
Reactome functional interaction network. Organism: Homo sapiens.

- CHRM4 acts on [catalysis] PKN1, PKN2, PKN3, PRKCA, PRKCB, PRKCD, PRKCE, PRKCG, PRKCH, PRKCI, PRKCQ, PRKCZ.
- CHRM4 is acted on by [catalysis] GRK1, GRK2, GRK3, GRK4, GRK5, GRK6, GRK7.
- CHRM4 is functionally linked, without direction, to [same complex, shared input] ARRB1, ARRB2, GNAI1, GNAI2, GNAI3, GNAO1, GNAT3, GNB1, GNG10, GNG12, GNG13, GNG2, GNG3, GNG4, GNG5, GNG7, GNG8, GNGT1, GNGT2.
- CHRM4 is inhibited by (-) [inhibition] GPSM1, GPSM3.